Possible Homo sapiens genes, matched automatically to the figure's text: SRC, ARF6, PLD2, EGFR, RAB31, RAB27A, RAB27B, RAB13, RAB35, SNAR-E, BMAL1

Caption: Pathways involved in exosome biogenesis. Exosome biogenesis concludes several steps: [] Endocytosis, the process of the plasma membrane's inward budding; [] early endosome formation resulting from the inward budding of the plasma membrane; [] late endosome: in this process, the early endosome membrane buds inward to start the process of cargo loading; [] the ILV follows the previous process where cargo loading and scission of the ILVs occur; [] the MVB contains all synthesized exosomes and will undergo two possible processes: (6a) where the plasma membrane is agitated by the MVB to secrete its exosomal cargo into the extracellular environment; (6b) where the MVB undergoes-lysosomal degradation from the step of the early endosome up to the formation of the MVB, several pathways are involved in the process of cargo sorting into late endosomes; namely, (2a) represents the classical ESCRT machinery pathway, where ubiquitinated cargo proteins rely on early functioning ESCRTs (ESCRT-I, II, and III) to be loaded into ILV, and ESCRT-III is involved in the scission of these ILV to form MVB. (2b) Represents the Syndecan-Syntenin-Alix pathway with its regulators, SRC and ARF6/PLD2. (2c) Represents the Alix-ESCRT–III–tetraspanin pathway. The 2a and 2b pathways depend on Alix's unique feature to deliver un ubiquitinated cargoes directly to ESCRT-III, escaping the need for early ESRTs. (2d) Represents an ESCRT-independent pathway mediated by Rab31 activating the EGFR receptor to later form a complex of Rab31-EGFR-FLOT and drive exosome biogenesis independently from all ESCRT machinery. Rab31 then conjugates with TBC1D2B to inactivate Rab7 and prevent its lysosomal degradation.
Paper: Exosomal non-coding RNAs: Blueprint in colorectal cancer metastasis and therapeutic targets. Bashdar Mahmud Hussen, et al. Noncoding RNA Res. 2023 Dec;8(4):615-632. PMC10520679, F1
Pathway figure: Exosomal non-coding RNAs: Blueprint in colorectal cancer metastasis and therapeutic targets
